# aminocyclopropanecarboxylate oxidase
KEGG ortholog K05933
EC: 1.14.17.4

## Reactions catalysed
  1-Aminocyclopropane-1-carboxylate + Ascorbate + Oxygen <=> Ethylene + Cyanide ion + Dehydroascorbate + CO2 + 2 H2O (R07214)

## Pathways
  Cysteine and methionine metabolism (map00270)
  Metabolic pathways (map01100)
  Biosynthesis of secondary metabolites (map01110)

## Modules
  Ethylene biosynthesis, methionine => ethylene (M00368)

## Functional classification
  Enzymes > 1. Oxidoreductases > 1.14  Acting on paired donors, with incorporation or reduction of molecular oxygen > 1.14.17  With reduced ascorbate as one donor, and incorporation of one atom of oxygen into the other donor > 1.14.17.4  aminocyclopropanecarboxylate oxidase

## Genes in model organisms
  Arabidopsis thaliana (thale cress): EFE, AT1G12010, ACO2, AT1G77330, ACO1
  Oryza sativa japonica (Japanese rice): 107278688, 4324194, 4330873, 4337818, 4347224, ACO1, 4349970

## Cross-references
  GO: 0009815

## References
  Gomez-Lim MA et al. Isolation and characterization of a gene involved in ethylene biosynthesis from Arabidopsis thaliana. Gene 134:217-21 (1993) PMID:8262380
  Iwai T et al. Contribution of ethylene biosynthesis for resistance to blast fungus infection in young rice plants. Plant Physiol 142:1202-15 (2006) doi:10.1104/pp.106.085258
  Zhang Z et al. Crystal structure and mechanistic implications of 1-aminocyclopropane-1-carboxylic acid oxidase--the ethylene-forming enzyme. Chem Biol 11:1383-94 (2004) doi:10.1016/j.chembiol.2004.08.012
  Tang X et al. Organization and structure of the 1-aminocyclopropane-1-carboxylate oxidase gene family from Petunia hybrida. Plant Mol Biol 23:1151-64 (1993) PMID:8292780
